RHEA:25964: benzil reductase [(R)-benzoin forming]

Enzyme classification: EC 1.1.1.321, benzil reductase [(R)-benzoin forming]
Equation: (R)-benzoin + NADP(+) = benzil + NADPH + H(+)
Left side:
- (R)-benzoin: CHEBI:51509; formula C14H12O2, charge 0; SMILES O=C(c1ccccc1)[C@H](O)c1ccccc1
- NADP(+) [NADP(3−)]: CHEBI:58349; formula C21H25N7O17P3, charge -3; SMILES NC(=O)c1ccc[n+]([C@@H]2O[C@H](COP(=O)([O-])OP(=O)([O-])OC[C@H]3O[C@@H](n4cnc5c(N)ncnc54)[C@H](OP(=O)([O-])[O-])[C@@H]3O)[C@@H](O)[C@H]2O)c1
Right side:
- benzil: CHEBI:51507; formula C14H10O2, charge 0; SMILES O=C(C(=O)c1ccccc1)c1ccccc1
- NADPH [NADPH(4−)]: CHEBI:57783; formula C21H26N7O17P3, charge -4; SMILES NC(=O)C1=CN([C@@H]2O[C@H](COP(=O)([O-])OP(=O)([O-])OC[C@H]3O[C@@H](n4cnc5c(N)ncnc54)[C@H](OP(=O)([O-])[O-])[C@@H]3O)[C@@H](O)[C@H]2O)C=CC1
- H(+) [hydron]: CHEBI:15378; formula H, charge 1; SMILES [H+]
Reaction SMILES (left to right): O=C(C1=CC=CC=C1)[C@H](O)C1=CC=CC=C1.NC(=O)C1=CC=C[N+]([C@@H]2O[C@H](COP(=O)([O-])OP(=O)([O-])OC[C@H]3O[C@@H](N4C=NC5=C4N=CN=C5N)[C@H](OP(=O)([O-])[O-])[C@@H]3O)[C@@H](O)[C@H]2O)=C1>>O=C(C(=O)C1=CC=CC=C1)C1=CC=CC=C1.NC(=O)C1=CN([C@@H]2O[C@H](COP(=O)([O-])OP(=O)([O-])OC[C@H]3O[C@@H](N4C=NC5=C4N=CN=C5N)[C@H](OP(=O)([O-])[O-])[C@@H]3O)[C@@H](O)[C@H]2O)C=CC1.[H+]
Status: approved, chemically balanced.
Gene Ontology function: GO:0004090 carbonyl reductase (NADPH) activity
Cross-references: MetaCyc RXN-12897; KEGG R09933
Specific form of: benzoin + NADP(+) = benzil + NADPH + H(+) (RHEA:25960)

Literature: PMID:11796169
